Amitriptyline
Canis lupus familiaris, Comparative Toxicogenomics Database, MeSH D000639

Effects on cell and tissue processes:
- Amitriptyline results in decreased regulation of blood pressure, in Cardiovascular System (PMID 2410706)
- Amitriptyline results in increased regulation of heart rate, in Cardiovascular System (PMID 2410706, 6199617)
